EC 2.5.1.159: hapalindole G dimethylallyltransferase

Class: Transferases (EC 2.-.-.-) > Transferring alkyl or aryl groups, other than methyl groups (EC 2.5.-.-) > Transferring alkyl or aryl groups, other than methyl groups (EC 2.5.1.-)
Reaction catalysed:
- hapalindole G + dimethylallyl diphosphate = ambiguine A + diphosphate
- hapalindole U + dimethylallyl diphosphate + H(+) = ambiguine H + diphosphate
Rhea reactions: hapalindole G + dimethylallyl diphosphate = ambiguine A + diphosphate (RHEA:79227); hapalindole U + dimethylallyl diphosphate + H(+) = ambiguine H + diphosphate (RHEA:79231)
Comments:
- Requires Mg(2+).
- The enzyme, characterized from the cyanobacterium Fischerella ambigua UTEX 1903, is involved in the biosynthesis of hapalindole-type alkaloids.

Swiss-Prot proteins (1 in 1 organisms):
- Fischerella ambigua (strain UTEX 1903): ambP3 (V5TDY7)
